hippuric acid
Sus scrofa, Comparative Toxicogenomics Database, MeSH C030514

Effects on cell and tissue processes:
- [Bungarotoxins affects metabolic process] which results in decreased abundance of hippuric acid, in Serum (PMID 34343594)
